Pathway figure: Dexamethasone Protects Neonatal Hypoxic-Ischemic Brain Injury via L-PGDS-Dependent PGD2-DP1-pERK Signaling Pathway
Paper: Dexamethasone Protects Neonatal Hypoxic-Ischemic Brain Injury via L-PGDS-Dependent PGD2-DP1-pERK Signaling Pathway. Pablo J. Gonzalez-Rodriguez, et al. PLoS One. 2014;9(12):e114470. PMC4256424, Figure 6
Text mining of the figure suggests these Homo sapiens genes: HPGDS, MAP2K1, PTGDS

Caption: Dexamethasone interacts with the glucocorticoids receptor (GR) in the cytoplasm, promotes the translocation of GR into the nucleus, and increases L-PGDS expression, which stimulates conversion of PGH2 to PGD2. PGD2 then binds to DP1 receptor (DP1R) and initiates a series of intracellular signaling pathways, of which MEK1/pERK1 function as the major downstream effectors. Upregulation of pERK1 confers dexamethasone pretreatment-induced neuroprotective effects in neonatal HI brain insult. Inhibition of L-PGDS, PGD2 or MEK1 via correspondent inhibitors (SeCl4, MK-0524 or PD98059) thus inhibits dexamethasone-induced neuroprotection, suggesting the interaction of glucocorticoids/GR and L-PGDS-PGD2-DP1-pERK signaling pathway underpinning the neuroprotective effect of dexamethasone on neonatal HI brain injury. GR: glucocorticoid receptor; L-PGDS: lipocalin-type prostaglandin D synthase; PGH2: prostaglandin H2; PGD2: prostaglandin D2; DP1: D prostanoid; MEK1: mitogen-activated kinase/ERK kinase 1; pERK-42/44: phosphorylated extracellular signal regulated kinase 42/44; SeCl4: selenium chloride, a selective inhibitor of lipocalin-type prostaglandin D synthase (L-PGDS); PD98059: a selective inhibitor of MEK1; MK-0524: a selective antagonist for prostaglandin D2 receptor (DP1).
